Pioglitazone hydrochloride (JP18/USP)
KEGG drug D00945
Also called: Actos (TN)

## Properties
- Formula: C19H20N2O3S. HCl
- Exact mass: 392.0961
- Mol weight: 392.90

## Efficacy
- Antidiabetic, Peroxisome proliferator-activated receptor (PPAR) gamma agonist

## Diseases
- Type 2 diabetes mellitus

## Targets
- NR1C3 (PPARG)

## Pathways of the targets
- PPAR signaling pathway (hsa03320)
- AMPK signaling pathway (hsa04152)

## Metabolism
- Enzyme: CYP2C8

## Class
- Antidiabetic agent
- DG01685  Insulin sensitizer
- DG01795  PPAR gamma agonist
- DG01683  Thiazolidinedione type PPAR agonist
- DG02044  Hypoglycemic agent
- DG01683  Thiazolidinedione type PPAR agonist
- Metabolizing enzyme substrate
- DG02918  CYP2C8 substrate

## Products
- PIOGLITAZONE (A-S Medication Solutions), PIOGLITAZONE (A-S Medication Solutions), PIOGLITAZONE (A-S Medication Solutions), PIOGLITAZONE (A-S Medication Solutions), PIOGLITAZONE (Accord Healthcare), PIOGLITAZONE (American Health Packaging), PIOGLITAZONE (Aphena Pharma Solutions - Tennessee), PIOGLITAZONE (AvKARE), PIOGLITAZONE (Bryant Ranch Prepack), PIOGLITAZONE (Bryant Ranch Prepack), PIOGLITAZONE (Bryant Ranch Prepack), PIOGLITAZONE (Coupler LLC), PIOGLITAZONE (Coupler LLC), PIOGLITAZONE (DIRECT RX), PIOGLITAZONE (Macleods Pharmaceuticals Limited), PIOGLITAZONE (Major Pharmaceuticals), PIOGLITAZONE (NorthStar RxLLC), PIOGLITAZONE (NuCare Pharmaceuticals), PIOGLITAZONE (NuCare Pharmaceuticals), PIOGLITAZONE (NuCare Pharmaceuticals), PIOGLITAZONE (NuCare Pharmaceuticals), PIOGLITAZONE (NuCare Pharmaceuticals), PIOGLITAZONE (NuCare Pharmaceuticals), PIOGLITAZONE (Preferred Pharmaceuticals), PIOGLITAZONE (Preferred Pharmaceuticals), PIOGLITAZONE (Proficient Rx LP), PIOGLITAZONE (REMEDYREPACK), PIOGLITAZONE (REMEDYREPACK), PIOGLITAZONE (REMEDYREPACK), PIOGLITAZONE (Rising Pharma Holdings), PIOGLITAZONE (Solco Healthcare LLC), PIOGLITAZONE (Teva Pharmaceuticals USA), PIOGLITAZONE HYDROCHLORIDE (A-S Medication Solutions), PIOGLITAZONE HYDROCHLORIDE (A-S Medication Solutions), PIOGLITAZONE HYDROCHLORIDE (A-S Medication Solutions), PIOGLITAZONE HYDROCHLORIDE (Aurobindo Pharma Limited), PIOGLITAZONE HYDROCHLORIDE (Bryant Ranch Prepack), PIOGLITAZONE HYDROCHLORIDE (Bryant Ranch Prepack), PIOGLITAZONE HYDROCHLORIDE (Bryant Ranch Prepack), PIOGLITAZONE HYDROCHLORIDE (Chartwell RX), PIOGLITAZONE HYDROCHLORIDE (NuCare Pharmaceuticals), PIOGLITAZONE HYDROCHLORIDE (QUALLENT PHARMACEUTICALS HEALTH LLC), PIOGLITAZONE HYDROCHLORIDE (REMEDYREPACK)

## Classification
- Anatomical Therapeutic Chemical (ATC) classification > A ALIMENTARY TRACT AND METABOLISM > A10 DRUGS USED IN DIABETES > A10B BLOOD GLUCOSE LOWERING DRUGS, EXCL. INSULINS > A10BG Thiazolidinediones > A10BG03 Pioglitazone
- USP drug classification > Blood Glucose Regulators > Antidiabetic Agents > Thiazolidinedione > Pioglitazone
- Therapeutic category of drugs in Japan > 3  Agents affecting metabolism > 39  Other agents affecting metabolism > 396  Antidiabetic agents > 3969  Others
- Drug groups > Antidiabetic agent > DG01685  Insulin sensitizer > DG01795  PPAR gamma agonist > DG01683  Thiazolidinedione type PPAR agonist > DG00117  Pioglitazone
- Drug groups > Antidiabetic agent > DG02044  Hypoglycemic agent > DG01683  Thiazolidinedione type PPAR agonist > DG00117  Pioglitazone
- Drug groups > Metabolizing enzyme substrate > DG02918  CYP2C8 substrate > DG00117  Pioglitazone
- Drug classes > Antidiabetic agent > DG01683  Thiazolidinedione
- Drug classes > Antidiabetic agent > DG02044  Hypoglycemic agent
- Target-based classification of drugs > Nuclear receptors > Thyroid hormone like receptors > Peroxisome proliferator-activated receptor (PPAR) > NR1C3 (PPARG)
- Drugs listed in the Japanese Pharmacopoeia > Chemicals
- New drug approvals in the USA [br08319.html] > New molecular entities and new therapeutic biological products
- New drug approvals in Europe [br08329.html] > European public assessment reports (EPAR) authorised medicine
- New drug approvals in the USA, Europe and Japan [br08328.html] > Approval dates by FDA, EMA and PMDA
- Drug metabolizing enzymes and transporters [br08309.html] > Drug metabolizing enzymes

## Comment
- Thiazolidinedione derivative
- Therapeutic category: 3969
- ATC code: A10BG03
- Chemical structure group: DG00117
- Product (DG00117): D00945<JP/US>
- Product (mixture): D09744<JP/US> D09848<JP/US> D10159<JP/US>

## Cross-references
- CAS: 112529-15-4
- PubChem: 7848008
- ChEBI: 8229
- LigandBox: D00945
- NIKKAJI: J1.892.976G
